Organism: Pseudomonas aeruginosa PAO1
Location: Cytoplasmic
General function: nitrogen compound metabolic process
Specific function: hydrolase activity, acting on carbon-nitrogen (but not peptide) bonds

Protein: conserved hypothetical protein (PA4475)